Enzyme: tRNA-guanosine34 queuine transglycosylase
EC 2.4.2.64
Class: Transferases > Glycosyltransferases > Pentosyltransferases
Systematic name: tRNA-guanosine34:queuine tRNA-D-ribosyltransferase
Also called: QTRT1 (gene name); QTRT2 (gene name); TGT (ambiguous); guanine insertion enzyme (ambiguous); tRNA transglycosylase (ambiguous); Q-insertase (ambiguous); queuine34 transfer ribonucleate ribosyltransferase; transfer ribonucleate glycosyltransferase (ambiguous); tRNA guanine34 transglycosidase (ambiguous); queuine tRNA-ribosyltransferase; [tRNA]-guanine34:queuine tRNA-D-ribosyltransferase; transfer ribonucleic acid guanine34 transglycosylase (ambiguous)

[Reaction]
guanine34 in tRNA + queuine = queuine34 in tRNA + guanine

[Reactions in KEGG]
tRNA guanine + Queuine <=> tRNA queuine + Guanine (R03789)

[Substrates]
guanine34 in tRNA; queuine

[Products]
queuine34 in tRNA; guanine

[Comment]
Certain prokaryotic and eukaryotic tRNAs contain the modified base queuine at position 34. In eukaryotes and a small number of prokaryotes queuine is salvaged and incorporated into tRNA directly via a base-exchange reaction, replacing guanine. cf. EC 2.4.2.29, tRNA-guanosine34 preQ1 transglycosylase.

[Orthologs]
queuine tRNA-ribosyltransferase catalytic subunit (QTRT1, K00777): human QTRT1

[History]
EC 2.4.2.64 created 2020 (EC 2.4.2.29 created 1984, modified 2007, modified 2012, part transferred 2020 to EC 2.4.2.64)

[References]
Howes NK and Farkas WR. Studies with a homogeneous enzyme from rabbit erythrocytes catalyzing the insertion of guanine into tRNA. J Biol Chem 253:9082-7 (1978) PMID:721832
Shindo-Okada N et al. Transfer ribonucleic acid guanine transglycosylase isolated from rat liver. Biochemistry 19:395-400 (1980) PMID:6986171
Boland C et al. Queuosine formation in eukaryotic tRNA occurs via a mitochondria-localized heteromeric transglycosylase. J Biol Chem 284:18218-27 (2009) PMID:19414587
Yuan Y et al. Discovery of novel bacterial queuine salvage enzymes and pathways in human pathogens. Proc Natl Acad Sci U S A 116:19126-19135 (2019) PMID:31481610
